Pathway figure: Evasion of the Host Immune Response by Betaherpesviruses
Paper: Evasion of the Host Immune Response by Betaherpesviruses. Daniel G. Sausen, et al. Int J Mol Sci. 2021 Jul;22(14):7503. PMC8306455, F5
Text mining of the figure suggests these Homo sapiens genes: MTOR, FADD, EGF, EGFR, PDK1, BAX, CGAS, TBK1, TLR3, TLR4, TRAF3, BCL2, IRF3, MYD88, TRAF6
Text mining of the figure suggests these Mus musculus genes: Mtor, Fadd, Egf, Egfr, Pdk1, Bax, Cgas, Tbk1, Tlr3, Tlr4, Gh, Traf3, tk, tb, Bcl2, Irf3, Tlr9, Myd88, Traf6

Caption: Summary of Key Pathways and Associated Immunoevasive Methods. The immune response to betaherpesviruses begins with the detection of pathogen-associated molecular patterns (PAMPs) by pattern recognition receptors (PRRs), including cGAS and toll-like receptors (TLRs). The cGAS/cGAMP/STING signaling axis results in the production of interferon (IFN) while TLRs can generate both IFN and other defensive compounds. IFN results in STAT activation, which stimulates production of interferon-stimulated genes (ISGs). Betaherpesvirus manipulation of cell survival is an integral element in their success as pathogens. Apoptosis may be stimulated by either intrinsic (BAK/BAX mediated mitochondrial perforation) or extrinsic (FAS ligand/CD95 binding, TRAIL/TRAILR binding) signals. The PI3K/AKT/mTOR signaling pathway represents a major pro-survival cascade. Immunoevasive methods are listed below.
